Organism: Mycoplasmopsis pulmonis (strain UAB CTIP) (Mycoplasma pulmonis)

Sub-pathway: D-fructose 6-phosphate from N-acetylneuraminate
Step 3 of 5: N-acetylmannosamine-6-phosphate 2-epimerase, gene nanE (MYPU_3630), UniProt Q98QJ8, EC 5.1.3.9
  an N-acyl-D-mannosamine 6-phosphate => an N-acyl-D-glucosamine 6-phosphate [RHEA:23932]
  aldehydo-N-acetyl-D-mannosamine 6-phosphate => N-acetyl-D-glucosamine 6-phosphate [RHEA:25257]
  Evidence for the pathway: by sequence model
Step 5 of 5: Glucosamine-6-phosphate deaminase, gene nagB (MYPU_3620), UniProt Q98QJ9, EC 3.5.99.6
  alpha-D-glucosamine 6-phosphate + H2O = beta-D-fructose 6-phosphate + NH4(+) [RHEA:12172]
  Function: Catalyzes the reversible isomerization-deamination of glucosamine 6-phosphate (GlcN6P) to form fructose 6-phosphate (Fru6P) and ammonium ion.
  Evidence for the pathway: by sequence model

Pathway: N-acetylneuraminate degradation (amino-sugar metabolism) in Mycoplasmopsis pulmonis (strain UAB CTIP) (Mycoplasma pulmonis).
